Organism: Homo sapiens
Category: Drug Action

## Compounds and other labels in the diagram
Delavirdine

Pathway: Delavirdine Drug Metabolism Action Pathway (PW144817)